Pathway figure: Oxidative phosphorylation: regulation and role in cellular and tissue metabolism
Paper: Oxidative phosphorylation: regulation and role in cellular and tissue metabolism. David F. Wilson. J Physiol. 2017 Dec 1;595(23):7023-7038. PMC5709332, F1

Caption: Each reaction in the pathway from glucose (Glu) to lactate is represented with an arrow indicating whether it is fully reversible and near equilibrium (↔) or irreversible (→). There are three irreversible steps responsible for regulating the pathway, hexokinase (HK) or glucokinase (GK), phosphofructokinase (PFK), and pyruvate kinase (PK). All of the other reactions are freely reversible (free energy change near zero) and operate either in the forward (glycolysis) or reverse (gluconeogenesis) direction as needed. Each of the irreversible reactions is accompanied by an energy loss (−free energy change) of more than 12.5 kJ mol1 as heat. The irreversible steps determine the net forward flux through that part of the pathway and act as valves controlling the direction of the flux, i.e. PFK determines whether carbon from glucose is stored as glycogen or metabolized to pyruvate for oxidation by the citric acid cycle (CAC) or exported as lactate.
